MYC3-tagging pacC by gene replacement
Further Characterization of the Signaling Proteolysis Step in the Aspergillus nidulans pH Signal Transduction Pathway  . María M. Peñas, et al. Eukaryot Cell. 2007 Jun;6(6):960-970. PMC1951515, F2

MYC3-tagging pacC by gene replacement. Nc., Neurospora crassa.
